Lipopolysaccharide biosynthesis in an organism that the file does not name
Subsystem of OptFlux repository model iCyj826, a genome-scale metabolic model of an organism that the file does not name. It holds 3 reactions and 3 genes.
The model file names no subsystems; reactions are grouped by the subsystem or pathway that their identifiers have in BiGG, VMH, KEGG or MetaCyc, so a group may be only a fragment of its pathway.

1. UDP-2,3-bis(3-hydroxytetradecanoyl)-beta-D-glucosamine:2,3-bis-(3- (rxn03159), EC 2.4.1.182
   UDP-2,3-bis(3-hydroxytetradecanoyl)glucosamine + Lipid X -> H+ + UDP + Lipid A disaccharide  (cytosol)
   Genes: Cyan7822_3227

2. (R)-3-Hydroxytetradecanoly-[acyl-carrier-protein]:UDP-N-acetyl- (rxn06729), EC 2.3.1.129
   UDP-N-acetylglucosamine + HMA -> ACP + UDP-3-O-(beta-hydroxymyristoyl)-N-acetylglucosamine  (cytosol)
   Genes: Cyan7822_3226

3. UDP-3-O-acetylglucosamine deacetylase (rxn03146), EC 3.5.1.-
   H2O + UDP-3-O-(beta-hydroxymyristoyl)-N-acetylglucosamine -> Acetate + UDP-3-O-(beta-hydroxymyristoyl)-D-glucosamine  (cytosol)
   Genes: Cyan7822_4265

Genes: Cyan7822_3227, Cyan7822_3226, Cyan7822_4265